Glycan: (GlcN)2 (Kdo)2 (Lgro-manHep)3 (P)1
KEGG glycan G13209

Properties:
Mass: 1437.2
Composition: (GlcN)2 (Kdo)2 (Lgro-manHep)3 (P)1

Reactions:
ADP-L-glycero-beta-D-manno-heptose + G13208 <=> ADP + G13209 (R13005, EC 2.4.99.25)
